MNXR145358: L-amino acid ligase (Ser-Ile)

Reaction: ATP (MNXM3) + L-isoleucine (MNXM728337) + L-serine (MNXM737787) = ADP (MNXM40333) + Ser-Ile (MNXM732570) + phosphate (MNXM9)
Not balanced or not checked.
Compounds:
- ATP (MNXM3; chebi:30616), C10H12N5O13P3, charge -4, SMILES NC1=NC=NC2=C1N=CN2[C@@H]1O[C@H](COP(=O)([O-])OP(=O)([O-])OP(=O)([O-])[O-])[C@@H](O)[C@H]1O
- L-isoleucine (MNXM728337; chebi:58045), C6H13NO2, charge 0, SMILES CC[C@H](C)[C@H]([NH3+])C(=O)[O-]
- L-serine (MNXM737787; chebi:33384), C3H7NO3, charge 0, SMILES [NH3+][C@@H](CO)C(=O)[O-]
- ADP (MNXM40333; chebi:456216), C10H12N5O10P2, charge -3, SMILES NC1=NC=NC2=C1N=CN2[C@@H]1O[C@H](COP(=O)([O-])OP(=O)([O-])[O-])[C@@H](O)[C@H]1O
- Ser-Ile (MNXM732570; seedM:cpd15626)
- phosphate (MNXM9; chebi:43474), HO4P, charge -2, SMILES [H]OP(=O)([O-])[O-]

The same reaction in each source database:
- ModelSEED rxn09906 (L-amino acid ligase (Ser-Ile); LAAL18): ATP + L-Serine + L-Isoleucine = ADP + Phosphate + H+ + Ser-Ile
